Relations of Homo sapiens EDARADD in Comparative Toxicogenomics Database, through Pathway Commons
This database curates links between chemicals and genes. Its gene-to-gene pairs are inferred by rule, often only because both genes are linked to the same chemical, so the cited papers may not show a direct effect.

EDARADD has its expression controlled by INS [PMID 28628672].
EDARADD is affected by 3-isobutyl-1-methyl-7H-xanthine [PMID 28628672]; N(alpha)-methyl-L-tryptophan [PMID 31054353]; Resveratrol [PMID 23452621]; S-(1,2-dichlorovinyl)-L-cysteine [PMID 35811015]; azaspiracid [PMID 28939011]; benzo[a]pyrene [PMID 27901495]; bisphenol F [PMID 28628672]; bortezomib [PMID 17895889]; curcumin [PMID 23452621]; dexamethasone [PMID 28628672]; dioxygen [PMID 23452621]; genistein [PMID 23452621]; indometacin [PMID 28628672]; iron dichloride [PMID 35984750]; ivermectin [PMID 32959892]; lipopolysaccharide [PMID 35811015]; nickel dichloride [PMID 23090859]; nickel sulfate [PMID 22714537]; o-anisidine [PMID 28089782]; urethane [PMID 28818685].